Class: enzyme

Ligands:
1. compound 1a [PMID: 24900749] (inhibitor, inhibition; pIC50 7.4; human; PMID 24900749)
2. compound 5b [PMID: 24900464] (inhibitor, inhibition; pIC50 8.5; human; PMID 24900464)

Target: homeodomain interacting protein kinase 2
Family: HIPK subfamily
Genes: human HIPK2; mouse Hipk2; rat Hipk2